Olfr74 (MGI:MGI:2151909)
GO-CAM causal activity model. Organism: Mus musculus.

Annotated activities:
- Or5d47 acts causally upstream of or within sensory perception of smell [direct assay: PMID 11487625]
- Or5d47 acts causally upstream of or within G protein-coupled receptor signaling pathway [direct assay: PMID 11487625]
- Or5d47 has odorant binding [direct assay: PMID 11487625]
- Or5d47 has olfactory receptor activity [sequence alignment: PMID 14611657]
Other statements:
- Or5d47 (located in membrane) [sequence alignment: PMID 14611657]
- Or5d47 (located in plasma membrane) [sequence similarity: PMID 11487625]